Pathway: formaldehyde assimilation via RuMP pathway
Organism: Staphylococcus aureus (strain MRSA252)

Class: One-carbon metabolism

Sub-pathway: D-fructose 6-phosphate from D-ribulose 5-phosphate and formaldehyde
Step 1 of 2: 3-hexulose-6-phosphate synthase, gene SAR0574, UniProt Q6GJ99, EC 4.1.2.43
  D-ribulose 5-phosphate + formaldehyde = D-arabino-hex-3-ulose 6-phosphate [RHEA:25201]
  Function: Catalyzes the condensation of ribulose 5-phosphate with formaldehyde to form 3-hexulose 6-phosphate.
